decabromobiphenyl ether
Xenopus laevis, Comparative Toxicogenomics Database, MeSH C010902

Effects on cell and tissue processes:
- decabromobiphenyl ether results in decreased thyroid gland development, in Embryo, Nonmammalian, Thyroid Gland (PMID 20608512)
